gap junction gamma-3 protein
KEGG ortholog K07628
Symbol: GJC3, GJE1, CX29

[Genes in model organisms]
- Homo sapiens (human): GJC3
- Rattus norvegicus (rat): Gjc3
